Molecular Mechanism of Polyphenols with Anti-Aging Activity in Aged Human Dermal Fibroblasts
The Molecular Mechanism of Polyphenols with Anti-Aging Activity in Aged Human Dermal Fibroblasts. Joo Hwa Lee, et al. Molecules. 2022 Jul;27(14):4351. PMC9322955, F1

Diagram of several molecular mechanisms in skin dermis exposed to external stimuli. External stimuli such as UV radiation or air pollutants can cause direct damage to the DNA and produce ROS. These can further stimulate many inflammatory responses and the MAPK family, which can lead to photoaging through inflammation and collagen degradation. The KEAP1-NRF2 stress response pathway is the principal inducible defense against oxidative stresses. Under homeostatic conditions, KEAP1 regulates the activity of NRF2. In response to stress, an intricate molecular mechanism facilitated by sensor cysteines within KEAP1 allows NRF2 to escape ubiquitination, accumulate within the cell, and translocate to the nucleus, where it can promote its antioxidant transcription program. In the diagram, polyphenol chemicals in each box are organized into the classification system of polyphenol. UV, Ultraviolet; ROS, reactive oxygen species, HO-1; heme oxidase.

Candidate Homo sapiens genes, from OCR of the figure and alias matching: KEAP1, AIR, TNF
